Curated chemical-gene interactions, Comparative Toxicogenomics Database
Organism: Homo sapiens

The compound binds to protein:
- THRB (PMID 28973306)

Effects on cell and tissue processes:
- [sodium arsenite affects heterocycle metabolic process] which results in increased abundance of the compound, in Hep G2 Cells (PMID 38734222)
- [the compound co-treated with nitenpyram] results in increased micronucleus organization, in Bone Marrow, Mesenchymal Stem Cells, Cells, Cultured (PMID 35568224)
- [the compound co-treated with nitenpyram] results in increased nuclear envelope budding, in Bone Marrow, Mesenchymal Stem Cells, Cells, Cultured (PMID 35568224)

Compound: pymetrozine (MeSH C480311)
